arginylvaline
Rattus norvegicus, Comparative Toxicogenomics Database, MeSH C110470

Effects on cell and tissue processes:
- [[Selenium deficiency co-treated with arginylvaline] affects peptide metabolic process] which results in decreased abundance of T-2 Toxin, in Heart (PMID 38796086)
